Enzyme: UDP-N-acetylglucosamine diphosphorylase
EC 2.7.7.23
Class: Transferases > Transferring phosphorus-containing groups > Nucleotidyltransferases
Systematic name: UTP:N-acetyl-alpha-D-glucosamine-1-phosphate uridylyltransferase
Also called: UDP-N-acetylglucosamine pyrophosphorylase; uridine diphosphoacetylglucosamine pyrophosphorylase; UTP:2-acetamido-2-deoxy-alpha-D-glucose-1-phosphate uridylyltransferase; UDP-GlcNAc pyrophosphorylase; GlmU uridylyltransferase; Acetylglucosamine 1-phosphate uridylyltransferase; UDP-acetylglucosamine pyrophosphorylase; uridine diphosphate-N-acetylglucosamine pyrophosphorylase; uridine diphosphoacetylglucosamine phosphorylase; acetylglucosamine 1-phosphate uridylyltransferase

## Reaction
UTP + N-acetyl-alpha-D-glucosamine 1-phosphate = diphosphate + UDP-N-acetyl-alpha-D-glucosamine

## Reactions in KEGG
UTP + N-Acetyl-alpha-D-glucosamine 1-phosphate <=> Diphosphate + UDP-N-acetyl-alpha-D-glucosamine (R00416)

## Substrates
UTP; N-acetyl-alpha-D-glucosamine 1-phosphate

## Products
diphosphate; UDP-N-acetyl-alpha-D-glucosamine

## Pathways
Amino sugar and nucleotide sugar metabolism (map00520)
O-Antigen nucleotide sugar biosynthesis (map00541)
Metabolic pathways (map01100)

## Comment
Part of the pathway for acetamido sugar biosynthesis in bacteria and archaea. The enzyme from several bacteria (e.g., Escherichia coli, Bacillus subtilis and Haemophilus influenzae) has been shown to be bifunctional and also to possess the activity of EC 2.3.1.157, glucosamine-1-phosphate N-acetyltransferase [3,4,6]. The enzyme from plants and animals is also active toward N-acetyl-alpha-D-galactosamine 1-phosphate (cf. EC 2.7.7.83, UDP-N-acetylgalactosamine diphosphorylase) [5,7], while the bacterial enzyme shows low activity toward that substrate [4].

## Orthologs
bifunctional UDP-N-acetylglucosamine pyrophosphorylase / glucosamine-1-phosphate N-acetyltransferase (glmU, K04042): E. coli glmU
UDP-N-acetylglucosamine/UDP-N-acetylgalactosamine diphosphorylase (UAP1, K00972): human UAP1, UAP1L1; budding yeast QRI1; Arabidopsis GlcNAc1pUT1, GlcNAc1pUT2
UDP-N-acetylglucosamine pyrophosphorylase (glmU, K11528)
UDP-N-acetylglucosamine diphosphorylase / glucose-1-phosphate thymidylyltransferase / UDP-N-acetylgalactosamine diphosphorylase / glucosamine-1-phosphate N-acetyltransferase / galactosamine-1-phosphate N-acetyltransferase (K23144)

## History
EC 2.7.7.23 created 1965, modified 2012

## References
PATTABIRAMAN TN and BACHHAWAT BK. Purification of uridine diphosphoacetylglucosamine pyrophosphorylase from sheep brain. Biochim Biophys Acta 50:129-34 (1961) PMID:13733356
STROMINGER JL and SMITH MS. Uridine diphosphoacetylglucosamine pyrophosphorylase. J Biol Chem 234:1822-7 (1959) PMID:13672971
Mengin-Lecreulx D and van Heijenoort J. Copurification of glucosamine-1-phosphate acetyltransferase and N-acetylglucosamine-1-phosphate uridyltransferase activities of Escherichia coli: characterization of the glmU gene product as a bifunctional enzyme catalyzing two subsequent steps in the pathway for UDP-N-acetylglucosamine synthesis. J Bacteriol 176:5788-95 (1994) PMID:8083170
Gehring AM et al. Acetyltransfer precedes uridylyltransfer in the formation of UDP-N-acetylglucosamine in separable active sites of the bifunctional GlmU protein of Escherichia coli. Biochemistry 35:579-85 (1996) PMID:8555230
Wang-Gillam A et al. A 17-amino acid insert changes UDP-N-acetylhexosamine pyrophosphorylase specificity from UDP-GalNAc to UDP-GlcNAc. J Biol Chem 273:27055-7 (1998) PMID:9765219
Olsen LR and Roderick SL. Structure of the Escherichia coli GlmU pyrophosphorylase and acetyltransferase active sites. Biochemistry 40:1913-21 (2001) PMID:11329257
Peneff C et al. Crystal structures of two human pyrophosphorylase isoforms in complexes with UDPGlc(Gal)NAc: role of the alternatively spliced insert in the enzyme oligomeric assembly and active site architecture. EMBO J 20:6191-202 (2001) PMID:11707391
